7,8-dihydroneopterin triphosphate biosynthesis in Ruegeria pomeroyi (strain ATCC 700808 / DSM 15171 / DSS-3) (Silicibacter pomeroyi)

Class: Cofactor biosynthesis

Sub-pathway: 7,8-dihydroneopterin triphosphate from GTP
Step 1 of 1: GTP cyclohydrolase FolE2, gene folE2 (SPO1352), UniProt Q5LTR1, EC 3.5.4.16
  GTP + H2O = 7,8-dihydroneopterin 3'-triphosphate + formate + H(+) [RHEA:17473]
  Evidence for the pathway: by sequence model
